Curated chemical-gene interactions, Comparative Toxicogenomics Database
Organism: Rattus norvegicus

Effects on cell and tissue processes:
- the compound results in decreased membrane lipid catabolic process, in Brain (PMID 10517978)

Compound: yakuchinone-A (MeSH C042566)
